Pathway figure: Schematic view of bench-to-bedside aspects of colorectal cancer epigenetics
Paper: Epigenetic Alterations in Colorectal Cancer: Emerging Biomarkers. Yoshinaga Okugawa, et al. Gastroenterology. ;149(5):1204-1225.e12. PMC4589488, F3
Automatic matches of the figure's words to Homo sapiens gene names (unchecked): VIM, BMP4, ITGA4, CDKN2A, CDH1, HLTF, TIMP3, ID4, IRF8, SFRP1, SLC5A8, SFRP2, CDH13, MLH1, MIR224

Caption: A schematic view of bench-to-bedside aspects of colorectal cancer epigenetics. This figure illustrates how a normal colonic epithelium undergoes a series of genetic and epigenetic alterations and transitions into an adenomatous polyp (via the “traditional pathway), or a serrated polyp (via the “serrated pathway’). Thereafter, these polyps acquire additional epigenetic alterations and genetic alterations and develop into primary CRCs. This normal-polyp-cancer multi-step cascade is governed by the acquisition of gene mutations and epigenetic alterations, including aberrant DNA methylation and dysregulated expression of several miRNAs. The molecular alterations during each step of colorectal cancer development can be measured in tissues (tissue-based biomarkers), as well as non-invasively in serum/plasma (blood-based biomarkers) and stool (stool-based biomarkers) and thus have potential to be diagnostic, prognostic and predictive biomarkers for colorectal cancer.
